Organism: Homo sapiens
Source: HGNC, mainclass

Members (7):
TLE1, TLE2, TLE3, TLE4, TLE5, TLE6, TLE7

Category: TLE family